Glycolysis in Thermotoga neapolitana (strain ATCC 49049 / DSM 4359 / NBRC 107923 / NS-E)

Class: Carbohydrate degradation

Sub-pathway: D-glyceraldehyde 3-phosphate and glycerone phosphate from D-glucose
Step 3 of 4: ATP-dependent 6-phosphofructokinase, gene pfkA (CTN_0476), UniProt B9K6R9, EC 2.7.1.11
  beta-D-fructose 6-phosphate + ATP = beta-D-fructose 1,6-bisphosphate + ADP + H(+) [RHEA:16109]
  Cofactors: Mg(2+)
  Regulation: Allosterically activated by ADP and other diphosphonucleosides, and allosterically inhibited by phosphoenolpyruvate.
  Location: Cytoplasm
  Function: Catalyzes the phosphorylation of D-fructose 6-phosphate to fructose 1,6-bisphosphate by ATP, the first committing step of glycolysis.
  Evidence for the pathway: by sequence model

Sub-pathway: pyruvate from D-glyceraldehyde 3-phosphate
Step 3 of 5: Probable 2,3-bisphosphoglycerate-independent phosphoglycerate mutase, gene apgM (CTN_0964), UniProt B9K857, EC 5.4.2.12
  (2R)-2-phosphoglycerate = (2R)-3-phosphoglycerate [RHEA:15901]
  Evidence for the pathway: by sequence model
Step 4 of 5: Enolase, gene eno (CTN_1698), UniProt B9KA91, EC 4.2.1.11
  (2R)-2-phosphoglycerate = phosphoenolpyruvate + H2O [RHEA:10164]
  Cofactors: Mg(2+)
  Location: Cytoplasm. Secreted. Cell surface
  Evidence for the pathway: by sequence model
